Ksr1-CK2-MEK-14-3-3 complex, PDGF treated
Organism: Mus musculus
Source: CORUM 5.0

Subunits:
Csnk2a1
Csnk2a2
Csnk2b
Ksr1
Map2k1
Ywhaz